Regulated entity: CADM2
Type: protein
Organism: Homo sapiens
Identifier: Q8N3J6
Protein name: Cell adhesion molecule 2

Curated causal relations that act on it:
- mir-10b (microRNA) down-regulates the quantity of CADM2 by destabilization.
  Evidence (PMID 25477897; Homo sapiens): The down-regulation of miR-29b is thought to promote DNA hypermethylation in AML since miR-29b can directly target DNMT3A, DNMT3B, and Sp1 (a transcriptional regulator of DNMT2